Curated chemical-gene interactions, Comparative Toxicogenomics Database
Organism: organism not stated

The compound results in decreased activity of protein:
- AGT (PMID 12704649)
- MAPK11 (PMID 10620750)
- MAPK12 (PMID 18389075)
- MAPK14 (PMID 16046226)

Interactions in context:
- the compound inhibits the reaction [ALB protein modified form results in increased expression of CXCL8 mRNA] (PMID 19733855)
- the compound affects the reaction [BIRC5 protein results in decreased susceptibility to Oxaliplatin] (PMID 20708607)

Effects on cell and tissue processes:
- the compound affects negative regulation of p38MAPK cascade (PMID 23912706)

Compound: 4-(4-fluorophenyl)-2-(4-hydroxyphenyl)-5-(4-pyridyl)imidazole (MeSH C090942)
